Carhsp1: innate immunity interactions
Curated in InnateDB. Organism: Mus musculus.

Carhsp1 interacts with Irf8 (physical association; Carhsp1 dna). chromatin immunoprecipitation array, macrophage, ascites, PMID 21731497